Schematic illustration of the major HPV proteins and corresponding targets, by which HPV modulates the TGF‐B signaling pathway
Viruses as key modulators of the TGF‐β pathway; a double‐edged sword involved in cancer. Habibollah Mirzaei, et al. Rev Med Virol. 2018 Mar;28(2):e1967. PMC7169117, F4

A schematic illustration of the major HPV proteins and corresponding targets, by which HPV modulates the TGF‐β signaling pathway

Automatic matches of the figure's words to Homo sapiens gene names (unchecked): SMAD3, SMAD2, SP1, SMAD4
